Ortholog: protein FAM111A
KEGG ortholog K24274
Symbol: FAM111A

Diseases
* Kenny-Caffey syndrome (H00619)
* Osteocraniostenosis (H02223)

Functional classification
* KEGG Orthology (KO) > Brite Hierarchies > Protein families: genetic information processing > DNA replication proteins
* DNA replication proteins > Eukaryotic type > DNA Replication Initiation Factors > Other initiation factors

Genes in model organisms
* Homo sapiens (human): FAM111A
* Mus musculus (house mouse): Fam111a
* Rattus norvegicus (rat): Fam111a, Fam111al1
* Danio rerio (zebrafish): fam111b, 101886901, fam111a.2

References
* Unger S et al. FAM111A mutations result in hypoparathyroidism and impaired skeletal development. Am J Hum Genet 92:990-5 (2013) doi:10.1016/j.ajhg.2013.04.020
